FKBP1A: innate immunity interactions
Curated in InnateDB. Organism: Homo sapiens.

- APP physically associates with FKBP1A (physical association). protein array, PMID 21832049